MNXR180169: TR_met44_c_r

Reaction: 3-hydroxybenzoate [side 1] = 3-hydroxybenzoate [side 2]
Mass and charge balanced. Transport between compartments.

The same reaction in each source database:
- ModelSEED rxn32474 (TR_met44_c_r): 3-Hydroxybenzoate [inside] = 3-Hydroxybenzoate [outside]
- ModelSEED rxn32475 (TR_met44_c_p): 3-Hydroxybenzoate [inside] = 3-Hydroxybenzoate [outside]
